Pathway figure: Preventive Effect of Anemarrhenae rhizome and Phellodendri cortex on Danazol-Induced in Precocious Puberty in Female Rats and Network Pharmacological Analysis of Active Compounds
Paper: Preventive Effect of Anemarrhenae rhizome and Phellodendri cortex on Danazol-Induced in Precocious Puberty in Female Rats and Network Pharmacological Analysis of Active Compounds. Kyeong Ri Kim, et al. Plants (Basel). 2022 Jan;11(1):23. PMC8747665, F7
Possible Homo sapiens genes, matched automatically to the figure's text: POR, MMP2, BMP15, BMP6, INSR, LDLR, FSHR, MT-CO2
Possible Mus musculus genes, matched automatically to the figure's text: Por, Mmp2, Bmp6, Insr, Ldlr, Fshr, Os, ac, Cm, mt-Co2

Caption: The target genes of APE active compounds in the GnRH signaling and ovarian steroidogenesis pathways. (a) The GnRH signaling pathway. (b) The ovarian steroidogenesis pathway in theca-interstitial cells and granulosa cells. The orange-colored box represents a predicted target gene of APE active compounds.
